MNXR97690: Dolichyl-diphosphooligosaccharide-protein glycotransferase

Reaction: Protein asparagine + PP-Dol(-a1)GlcNAc(4-b1)GlcNAc(4-b1)Man[(6-a1)Man[(6-a1)Man(2-a1)Man](3-a1)Man(2-a1)Man](3-a1)Man(2-a1)Man(2-a1)Man(3-a1)Glc(3-a1)Glc(2-a1)Glc = Asn(-b1)GlcNAc(4-b1)GlcNAc(4-b1)Man[(6-a1)Man[(6-a1)Man(2-a1)Man](3-a1)Man(2-a1)Man](3-a1)Man(2-a1)Man(2-a1)Man(3-a1)Glc(3-a1)Glc(2-a1)Glc + Dolichyl diphosphate
Not balanced or not checked.

The same reaction in each source database:
- BiGG DOLASNT (Dolichyl-diphosphooligosaccharide-protein glycotransferase): 3 H+ + Asn(-b1)GlcNAc(4-b1)GlcNAc(4-b1)Man[(6-a1)Man[(6-a1)Man(2-a1)Man](3-a1)Man(2-a1)Man](3-a1)Man(2-a1)Man(2-a1)Man(3-a1)Glc(3-a1)Glc(2-a1)Glc + Dolichyl diphosphate = Asn  X  Ser FSLASH Thr l + PP-Dol(-a1)GlcNAc(4-b1)GlcNAc(4-b1)Man[(6-a1)Man[(6-a1)Man(2-a1)Man](3-a1)Man(2-a1)Man](3-a1)Man(2-a1)Man(2-a1)Man(3-a1)Glc(3-a1)Glc(2-a1)Glc
